Arginine repressor (argR, b3237, UniProt P0A6D0)

Organism: Escherichia coli K-12 MG1655
General function: transcription, DNA-templated
Specific function: Negatively controls the expression of the four operons of arginine biosynthesis in addition to the carAB operon. Predominantly interacts with A/T residues in ARG boxes. It also binds to a specific site in cer locus. Thus it is essential for cer-mediated site-specific recombination in ColE1. It is necessary for monomerization of the plasmid ColE1.

Gene Ontology
Function: arginine binding; arginine biosynthetic process; cytoplasm; negative regulation of DNA-templated transcription, initiation; plasmid recombination; protein oligomerization; sequence-specific DNA binding transcription factor activity; transcription regulatory region DNA binding; transcription, DNA-templated